pyrene
Sebastiscus marmoratus, Comparative Toxicogenomics Database, MeSH C030984

Pyrene results in decreased expression of mRNA:
- COL2A1, LOX, PCNA, SOX9A (PMID 22336231)
- CREB1, GAP43 (PMID 22487263)

Pyrene results in decreased activity of protein:
- ACHE (PMID 22487263)
- LOX (PMID 22336231)

Pyrene results in increased expression of mRNA:
- CAMKII (PMID 22487263)
